Caption: KEGG maps of key DAMs in the four groups’ samples of C. sinensis. The colored box in front of each metabolite indicates the corresponding log2 FC value. The dashed boxes indicate different metabolic pathways
Paper: Effect of Air Drying on the Metabolic Profile of Fresh Wild and Artificial Cordyceps sinensis. Tao Wang, et al. Foods. 2024 Jan;13(1). PMC10778509, F7
Pathway figure: KEGG maps of key DAMs in the four groups’ samples of C
